Organism: Homo sapiens

Regulation collected from pathway and interaction resources:
- SLURP1 (Secreted Ly-6/uPAR-related protein 1) acts on [this gene product] [CellChatDB, Cellinker; PMID 29192197]
- Signalling regulators without a cited paper, each acts on [this gene product]: SLURP2 [CellChatDB]

Intercellular roles and location: cell surface, extracellular, intracellular, ion channel, plasma membrane, receptor, transmembrane, transporter

Target: CHRNA10
Identifier: Q9GZZ6
Protein name: Neuronal acetylcholine receptor subunit alpha-10